Complex: ZFAND2B complex
Species: Homo sapiens
Database: CORUM
Description: The ZFAND2B complex serves as a quality-control complex involved in regulating translocation into the ER of secretory and membrane proteins in a signal-sequence-dependent manner.
Synonyms: BAG6-DERL1-FAF2-NPLOC4-UFD1-ZFAND2B complex
Functions: endoplasmic reticulum; protein targeting to ER
Cell line: HEK293 cells
Purification: anti tag coimmunoprecipitation
Reference: PMID 24160817

Subunits (7):
- ZFAND2B (zinc finger AN1-type containing 2B): AN1-type zinc finger protein 2B
- UFD1 (ubiquitin recognition factor in ER associated degradation 1): Ubiquitin recognition factor in ER-associated degradation protein 1
- VCP (valosin containing protein): Transitional endoplasmic reticulum ATPase
- FAF2 (Fas associated factor family member 2): FAS-associated factor 2
- DERL1 (derlin 1): Derlin-1
- NPLOC4 (NPL4 homolog, ubiquitin recognition factor): Nuclear protein localization protein 4 homolog
- BAG6 (BAG cochaperone 6): Large proline-rich protein BAG6
